Pterocarpan
KEGG compound C22071

Reactions
(4R)-4,2'-Dihydroxyisoflavan <=> Pterocarpan + H2O (R12307, EC 4.2.1.139)
